# TUBB5 (tubulin beta class I)

Organism: Bos taurus
Source: PhosphoSitePlus regulatory sites

Modified sites with a known effect (1):
- Y281 phosphorylation: TSRGSQQyRALTVPE | domain Tubulin_C | process: cytoskeletal reorganization | PMID 19631231

Protein type: Cytoskeletal; Motility/polarity/chemotaxis
UniProt: Q2KJD0
